S-adenosyl-L-methionine:N-benzoyl-4-O-hydroxyanthranilate 4-O-methyltransferase
KEGG reaction R04421

## Equation
S-Adenosyl-L-methionine + N-Benzoyl-4-hydroxyanthranilate <=> S-Adenosyl-L-homocysteine + N-Benzoyl-4-methoxyanthranilate

## Compounds
S-Adenosyl-L-methionine (C00019, C15H22N6O5S)
S-Adenosyl-L-homocysteine (C00021, C14H20N6O5S)
N-Benzoyl-4-hydroxyanthranilate (C04207, C14H11NO4)
N-Benzoyl-4-methoxyanthranilate (C04208, C15H13NO4)

## Substrate-product pairs
S-Adenosyl-L-methionine / S-Adenosyl-L-homocysteine (RC00003)
N-Benzoyl-4-hydroxyanthranilate / N-Benzoyl-4-methoxyanthranilate (RC00392)

## Enzymes
N-benzoyl-4-hydroxyanthranilate 4-O-methyltransferase (EC 2.1.1.105)

## Cross-references
RHEA: 17408
